Pathway figure: Intracellular signaling mechanism after sequential treatment with gliotoxin followed by paclitaxel in human ovarian cancer cells
Paper: Gliotoxin Enhances Autophagic Cell Death via the DAPK1-TAp63 Signaling Pathway in Paclitaxel-Resistant Ovarian Cancer Cells. Ga-Bin Park, et al. Mar Drugs. 2019 Jul;17(7):412. PMC6669733, F6

Caption: Schematic diagram of the intracellular signaling mechanism after sequential treatment with gliotoxin followed by paclitaxel in human ovarian cancer cells.
